EC 3.1.3.9: glucose-6-phosphatase (BRENDA) (part 4 of 4)
Reaction: D-glucose 6-phosphate + H2O = D-glucose + phosphate

Mahato, A.; Bhattacharya, S.; Shanthi, N. Design, synthesis and glucose-6-phosphatase inhibitory activity of diaminoguanidine analogues of 3-guanidinopropionic acid and amino substituted (pyridin-2-yl)thiourea derivatives (2011), J. Pharm. Sci. Res., 3, 896-902.
Organisms: Capra hircus
Substrates and products: D-glucose 6-phosphate + H2O -> D-glucose + phosphate
Inhibitors (-): 1-propyl-3-(pyridin-2-yl)thiourea (40.71% inhibition); 2-{[bis(hydrazine)methylene]amino}-4-methylpentanoic acid (2.61% inhibition); 2-{[bis(hydrazino)methylene]amino}-3-(4-hydroxyphenyl)propanoic acid (6.61% inhibition); 2-{[bis(hydrazino)methylene]amino}-3-hydroxybutanoic acid (11.68% inhibition); 2-{[bis(hydrazino)methylene]amino}-3-hydroxypropanoic acid (10.56% inhibition); 2-{[bis(hydrazino)methylene]amino}-3-methylpentanoic acid (3.37% inhibition); N-(pyridine-2-yl)morpholine-4-carbothioamide (35.32% inhibition); N-(pyridine-2-yl)piperidine-4-carbothioamide (38.88% inhibition)
Source tissue: liver
pH optimum: 6 (assay at)
Temperature optimum: 37 °C (assay at)
Names used: glucose-6-phosphatase

Konopelska, S.; Kienitz, T.; Quinkler, M. Downregulation of Hepatic Glucose-6-Phosphatase-alpha in Patients With Hepatic Steatosis (2011), Obesity (Silver Spring), 19, 2322-2326.
Organisms: Homo sapiens
Function: malfunction (expression of hepatic glucose-6-phosphatase-alpha is down-regulated in patients with hepatic steatosis)
Expression: down-regulated (expression of hepatic glucose-6-phosphatase-alpha is down-regulated in patients With hepatic steatosis)
Source tissue: liver
Names used: glucose-6-phosphatase-alpha

Shehzad, S. The potential effect of vanadium compounds on glucose-6-phosphatase (2013), Biosci. Horizons, 6, hzt002.
Organisms: Bos taurus
Inhibitors (-): vanadyl acetylacetonate (mixed-type inhibition); vanadyl sulfate (37% inhibition at 0.048 microM, competitive inhibition)
IC50: 0.2 mM for vanadyl acetylacetonate (pH 6.5, temperature not specified in the publication)
Localisation: microsome
Source tissue: liver

Moraes-Silva, L.; Bueno, T.M.; Franciscato, C.; de Oliveira, C.S.; Peixoto, N.C.; Pereira, M.E. Mercury chloride increases hepatic alanine aminotransferase and glucose 6-phosphatase activities in newborn rats in vivo (2012), Cell Biol. Int., 36, 561-566.
Organisms: Rattus norvegicus
Metals and ions: Hg2+ (exposure of newborn rats to mercury increases the hepatic alanine aminotransferase activity by fold and glucose 6-phosphatase activity by 75%. Zinc pre-exposure prevents totally and partially these mercury alterations, respectively. In vitro, HgCl2 inhibits the serum and liver alanine aminotransferase by 22% and 54%, respectively, serum and liver lactate dehydrogenase by 53% and 64%, respectively, and liver and kidney glucose 6-phosphatase from 10- to 13-day-old rats by 53% and 41%, respectively)
Application: medicine (exposure of newborn rats to mercury increases the hepatic alanine aminotransferase activity by fold and glucose 6-phosphatase activity by 75%. Zinc pre-exposure prevents totally and partially these mercury alterations, respectively. In vitro, HgCl2 inhibits the serum and liver alanine aminotransferase by 22% and 54%, respectively, serum and liver lactate dehydrogenase by 53% and 64%, respectively, and liver and kidney glucose 6-phosphatase from 10- to 13-day-old rats by 53% and 41%, respectively)

Abbadi, S.; Rodarte, J.J.; Abutaleb, A.; Lavell, E.; Smith, C.L.; Ruff, W.; Schiller, J.; Olivi, A.; Levchenko, A.; Guerrero-Cazares, H.; Quinones-Hinojosa, A. Glucose-6-phosphatase is a key metabolic regulator of glioblastoma invasion (2014), Mol. Cancer Res., 12, 1547-1559.
Organisms: Homo sapiens
Application: medicine (glucose-6-phosphatase-alpha expression is elevated in glioblastoma when compared to normal brain. Human-derived brain tumor initiating cells utilize the enzyme to counteract glycolytic inhibition induced by 2-deoxy-D-glucose and sustain malignant progression. Down-regulation of the enzyme renders the majority of these cells unable to survive glycolytic inhibition, and promotes glycogen accumulation through the activation of glycogen synthase and inhibition of glycogen phosphorylase. Brain tumor initiating cells that survive enzyme knockdown are less aggressive, displaying reduced migration, invasion, proliferation, and increased astrocytic differentiation)

Jeon, J.Y.; Lee, H.; Park, J.; Lee, M.; Park, S.W.; Kim, J.S.; Lee, M.; Cho, B.; Kim, K.; Choi, A.M.; Kim, C.K.; Yun, M. The regulation of glucose-6-phosphatase and phosphoenolpyruvate carboxykinase by autophagy in low-glycolytic hepatocellular carcinoma cells (2015), Biochem. Biophys. Res. Commun., 463, 440-446 .
Organisms: Homo sapiens
Natural substrates and products: D-glucose 6-phosphate + H2O -> D-glucose + phosphate
Expression: up-regulated (the expression of the enzyme is significantly elevated, up to 11fold in Hep-G2 cells under starvation-induced autophagy condition compared to normal condition)
Source tissue: HEP-3B cell; Hep-G2 cell; hepatocellular carcinoma cell
Names used: G6Pase

Yoshida, M.; Lee, E.Y.; Kohno, T.; Tanaka, T.; Miyazaki, M.; Miki, T. Importance of hepatocyte nuclear factor 4alpha in glycerol-induced glucose-6-phosphatase expression in liver (2016), Biomed. Res., 37, 85-93 .
Organisms: Rattus norvegicus
Protein: G6pc1 (P43428)
Natural substrates and products: D-glucose 6-phosphate + H2O -> D-glucose + phosphate
Expression: up-regulated (endogenous enzyme gene expression in FAO cells is increased by glycerol administration as well as by the fatty acid oleate. The DNA response element for hepatocyte nuclear factor 4alpha is essential for the transactivation)
Source tissue: Fao cell; hepatoma cell; liver
Names used: G6Pase; G6PC

Mueller, M.S.; Fouyssac, M.; Taylor, C.W. Effective glucose uptake by human astrocytes requires its sequestration in the endoplasmic reticulum by glucose-6-phosphatase-beta (2018), Curr. Biol., 28, 3481-3486 .
Organisms: Homo sapiens
Natural substrates and products: D-glucose 6-phosphate + H2O -> D-glucose + phosphate
Function: malfunction (enzyme loss reduces glucose uptake, intracellular ATP, and endoplasmic reticulum Ca2+ content); physiological function (the enzyme is required for glucose uptake, ATP production, and Ca2+ uptake by the endoplasmic reticulum)
Localisation: endoplasmic reticulum
Source tissue: astrocyte
Subunits: x * 40000, SDS-PAGE
Names used: G6Pase-beta; glucose-6-phosphatase-beta

Soty, M.; Chilloux, J.; Delalande, F.; Zitoun, C.; Bertile, F.; Mithieux, G.; Gautier-Stein, A. Post-translational regulation of the glucose-6-phosphatase complex by cyclic adenosine monophosphate is a crucial determinant of endogenous glucose production and is controlled by the glucose-6-phosphate transporter (2016), J. Proteome Res., 15, 1342-1349 .
Organisms: Homo sapiens
Protein: G6PC1 (P35575)
Natural substrates and products: D-glucose 6-phosphate + H2O -> D-glucose + phosphate
Activators (+): cAMP (enzyme activation by cAMP depends on protein kinase A); forskolin (forskolin treatment promotes a 70% stimulation of G6Pase activity. The increase in glucose-6-phosphate transporter activity is required for the stimulation of glucose-6-phosphatase activity by forskolin)
Source tissue: Caco-2 cell; Hep-G2 cell
Variants: T145A (the mutation does not affect the enzyme activity compared to the wild type); T145D (the mutation does not affect the enzyme activity compared to the wild type)
Names used: G6Pase (the enzyme is composed of a glucose-6-phosphate transporter (G6PT) and a catalytic unit (G6PC))

Singh, P.; Han, E.H.; Endrizzi, J.A.; OBrien, R.M.; Chi, Y.I. Crystal structures reveal a new and novel FoxO1 binding site within the human glucose-6-phosphatase catalytic subunit 1 gene promoter (2017), J. Struct. Biol., 198, 54-64 .
Organisms: Homo sapiens
Natural substrates and products: D-glucose 6-phosphate + H2O -> D-glucose + phosphate
Crystal structure: FoxO1 DNA binding domain in complex with the G6PC1 promoter, hanging drop vapor diffusion method, using 14-18% (v/v) PEG 8000, 100 mM ammonium sulfate, 20 mM magnesium chloride, 50 mM MES pH 5.6 and 10% (v/v) glycerol
Cloning: expressed in Escherichia coli BL21(DE3)-Rosetta2 cells
Names used: G6Pase; G6Pc1; G6Pc1 (catalytic subunit gene 1)

Lee, Y.M.; Kim, G.Y.; Pan, C.J.; Mansfield, B.C.; Chou, J.Y. Minimal hepatic glucose-6-phosphatase-alpha activity required to sustain survival and prevent hepatocellular adenoma formation in murine glycogen storage disease type Ia (2015), Mol. Genet. Metab. Rep., 3, 28-32 .
Organisms: Mus musculus
Natural substrates and products: D-glucose 6-phosphate + H2O -> D-glucose + phosphate
Function: malfunction (glycogen storage disease type Ia characterized by impaired glucose homeostasis and chronic risk of hepatocellular adenoma, is caused by a deficiency in glucose-6-phosphatase-alpha activity)
Source tissue: liver
Names used: G6Pase-alpha; G6PC; glucose-6-phosphatase-alpha